Relations of Homo sapiens SSR3 in Comparative Toxicogenomics Database, through Pathway Commons
Pathway Commons computed the links between genes from records about chemicals. Many just mean that two genes share a chemical or a treatment in the cited papers.

SSR3 has its expression controlled by TGFB1 [PMID 30165855].
SSR3 has its state changed by AQP7 [PMID 11972053, 32406909]; AQP9 [PMID 11972053, 19341753, 32406909]; AS3MT [PMID 28537708, 32406909]; CTSL [PMID 23968587, 32406909]; GSTO1 [PMID 16930657, 32406909]; PNP [PMID 12928150, 19248796, 32406909]; SLCO1B1 [PMID 16479312, 32406909].
SSR3 is affected by 17beta-estradiol [PMID 30165855]; 17beta-hydroxy-5alpha-androstan-3-one [PMID 29581250]; Bisphenol B [PMID 34186270]; FR900359 [PMID 37730182]; Lactic Acid [PMID 30851411]; N(alpha)-methyl-L-tryptophan [PMID 31054353]; T-2 toxin [PMID 31863870]; acetylsalicylic acid [PMID 15456535]; aflatoxin B1 [PMID 27153756]; all-trans-retinoic acid [PMID 33167477]; arsenite(3-) [PMID 32406909]; benzo[a]pyrene [PMID 27901495]; benzo[a]pyrene diol epoxide I [PMID 20018196]; bisphenol A [PMID 21786754, 30903817, 34186270]; bisphenol F [PMID 34186270]; caffeine [PMID 35688186]; cisplatin [PMID 27392435]; clozapine [PMID 34122009]; cobalt dichloride [PMID 19320972, 19376846]; copper(II) sulfate [PMID 19549813]; cyclosporin A [PMID 20106945, 21632981, 25270620, 25562108, 27989131]; diuron [PMID 25152437, 35967413]; doxorubicin [PMID 29803840]; folic acid [PMID 21867686]; formaldehyde [PMID 23649840].
SSR3 is affected by hydrogen peroxide [PMID 18951874]; ivermectin [PMID 32959892]; methylmercury chloride [PMID 28001369]; piroxicam [PMID 21858171]; quercetin [PMID 21632981]; sodium arsenite [PMID 28589171, 28595984, 34032870]; temozolomide [PMID 31758290]; theophylline [PMID 18951874]; torcetrapib [PMID 23228038]; valproic acid [PMID 23179753, 25979313, 29154799].
SSR3 is in a complex with G3BP1.